Isopentenyl diphosphate biosynthesis via DXP pathway in Mycobacterium tuberculosis (strain ATCC 25618 / H37Rv)

Class: Isoprenoid biosynthesis

Sub-pathway: isopentenyl diphosphate from 1-deoxy-D-xylulose 5-phosphate
Step 1 of 6: 1-deoxy-D-xylulose 5-phosphate reductoisomerase, gene dxr (Rv2870c), UniProt P9WNS1, EC 1.1.1.267
  1-deoxy-D-xylulose 5-phosphate + NADPH + H(+) => 2-C-methyl-D-erythritol 4-phosphate + NADP(+) [RHEA:13717]
  Cofactors: Mg(2+), Mn(2+)
  Evidence for the pathway: by sequence model
Step 2 of 6: 2-C-methyl-D-erythritol 4-phosphate cytidylyltransferase, gene ispD (Rv3582c), UniProt P9WKG9, EC 2.7.7.60
  2-C-methyl-D-erythritol 4-phosphate + CTP + H(+) = 4-CDP-2-C-methyl-D-erythritol + diphosphate [RHEA:13429]
  Evidence for the pathway: by sequence model
Step 3 of 6: 4-diphosphocytidyl-2-C-methyl-D-erythritol kinase, gene ispE (Rv1011), UniProt P9WKG7, EC 2.7.1.148
  4-CDP-2-C-methyl-D-erythritol + ATP = 4-CDP-2-C-methyl-D-erythritol 2-phosphate + ADP + H(+) [RHEA:18437]
  Evidence for the pathway: by sequence model
Step 4 of 6: 2-C-methyl-D-erythritol 2,4-cyclodiphosphate synthase, gene ispF (Rv3581c), UniProt P9WKG5, EC 4.6.1.12
  4-CDP-2-C-methyl-D-erythritol 2-phosphate = 2-C-methyl-D-erythritol 2,4-cyclic diphosphate + CMP [RHEA:23864] PMID:20189102
  Cofactors: a divalent metal cation
  Function: Involved in the biosynthesis of isopentenyl diphosphate (IPP) and dimethylallyl diphosphate (DMAPP), two major building blocks of isoprenoid compounds. Catalyzes the conversion of 4-diphosphocytidyl-2-C-methyl-D-erythritol 2-phosphate (CDP-ME2P) to 2-C-methyl-D-erythritol 2,4-cyclodiphosphate (ME-CPP) with a corresponding release of cytidine 5-monophosphate (CMP).
  Evidence for the pathway: by sequence model
Step 5 of 6: 4-hydroxy-3-methylbut-2-en-1-yl diphosphate synthase (flavodoxin), gene ispG (Rv2868c), UniProt P9WKG3, EC 1.17.7.3
  (2E)-4-hydroxy-3-methylbut-2-enyl diphosphate + oxidized [flavodoxin] + H2O + 2 H(+) = 2-C-methyl-D-erythritol 2,4-cyclic diphosphate + reduced [flavodoxin] [RHEA:43604]
  Cofactors: [4Fe-4S] cluster
  Function: Converts 2C-methyl-D-erythritol 2,4-cyclodiphosphate (ME-2,4cPP) into 1-hydroxy-2-methyl-2-(E)-butenyl 4-diphosphate.
  Evidence for the pathway: by sequence model
Step 6 of 6: 4-hydroxy-3-methylbut-2-enyl diphosphate reductase 1, gene ispH1 (Rv3382c), UniProt P9WKF9, EC 1.17.7.4
  isopentenyl diphosphate + 2 oxidized [2Fe-2S]-[ferredoxin] + H2O = (2E)-4-hydroxy-3-methylbut-2-enyl diphosphate + 2 reduced [2Fe-2S]-[ferredoxin] + 2 H(+) [RHEA:24488] PMID:23091471
  dimethylallyl diphosphate + 2 oxidized [2Fe-2S]-[ferredoxin] + H2O = (2E)-4-hydroxy-3-methylbut-2-enyl diphosphate + 2 reduced [2Fe-2S]-[ferredoxin] + 2 H(+) [RHEA:24825] PMID:23091471
  Cofactors: [4Fe-4S] cluster
  Function: Catalyzes the conversion of 1-hydroxy-2-methyl-2-(E)-butenyl 4-diphosphate (HMBPP) into a mixture of isopentenyl diphosphate (IPP) and dimethylallyl diphosphate (DMAPP) (PubMed:23091471). Acts in the terminal step of the DOXP/MEP pathway for isoprenoid precursor biosynthesis. Has a reduced activity compared with LytB2 (PubMed:23091471). Is unable to functionally complement the loss of lytB2 in M.tuberculosis (PubMed:26309039).
  Evidence for the pathway: by sequence model
Step 6 of 6: 4-hydroxy-3-methylbut-2-enyl diphosphate reductase 2, gene ispH2 (Rv1110), UniProt P9WKG1, EC 1.17.7.4
  isopentenyl diphosphate + 2 oxidized [2Fe-2S]-[ferredoxin] + H2O = (2E)-4-hydroxy-3-methylbut-2-enyl diphosphate + 2 reduced [2Fe-2S]-[ferredoxin] + 2 H(+) [RHEA:24488] PMID:23091471
  dimethylallyl diphosphate + 2 oxidized [2Fe-2S]-[ferredoxin] + H2O = (2E)-4-hydroxy-3-methylbut-2-enyl diphosphate + 2 reduced [2Fe-2S]-[ferredoxin] + 2 H(+) [RHEA:24825] PMID:23091471
  Cofactors: [4Fe-4S] cluster
  Evidence for the pathway: by sequence model
